Pathway figure: The mTORC1/4E-BP1 pathway regulates SCN cell synchrony via translational control of Vip
Paper: mTOR Signaling, Translational Control, and the Circadian Clock. Ruifeng Cao. Front Genet. 2018;9:367. PMC6139299, F2
Candidate Homo sapiens genes, from OCR of the figure and alias matching: VIP, MTOR, RPTOR

Caption: The mTORC1/4E-BP1 pathway regulates SCN cell synchrony via translational control of Vip. Rhythmic mTORC1 signaling phosphorylates 4E-BP1 to promote cap-dependent mRNA translation of Vip and increases the level of VIP in SCN. VIP signaling promotes synchrony of SCN cells and increases the robustness of clock gene oscillation. SCN clock synchrony can be enhanced by removing the translational repressor 4E-BP1.
